MNXR187428: D-tryptophan N-malonyltransferase

Reaction: malonyl-CoA + D-tryptophan = CoA
Not balanced or not checked.
Compounds:
- malonyl-CoA (MNXM1106093; chebi:57384), C24H33N7O19P3S, charge -5, SMILES CC(C)(COP(=O)([O-])OP(=O)([O-])OC[C@H]1O[C@@H](N2C=NC3=C2N=CN=C3N)[C@H](O)[C@@H]1OP(=O)([O-])[O-])[C@@H](O)C(=O)NCCC(=O)NCCSC(=O)CC(=O)[O-]
- D-tryptophan (MNXM1373; chebi:57719), C11H12N2O2, charge 0, SMILES [NH3+][C@H](CC1=CNC2=C1C=CC=C2)C(=O)[O-]
- CoA (MNXM727276; chebi:57287), C21H32N7O16P3S, charge -4, SMILES CC(C)(COP(=O)([O-])OP(=O)([O-])OC[C@H]1O[C@@H](N2C=NC3=C2N=CN=C3N)[C@H](O)[C@@H]1OP(=O)([O-])[O-])[C@@H](O)C(=O)NCCC(=O)NCCS
EC numbers: 2.3.1.112 (D-tryptophan N-malonyltransferase)

The same reaction in each source database:
- ModelSEED rxn47417: Malonyl-CoA + D-Tryptophan = CoA + H+
